Drc1 mouse PMID:34169321
Organism: Mus musculus
Type: Gene Ontology causal activity model

Steps, upstream to downstream:
1. activity of Drc1 [PMID 34169321]
   occurs in: sperm flagellum [PMID 34169321]
   is causally upstream of or within protein-containing complex assembly [PMID 34169321]

2. activity of Drc1 [PMID 34169321]
   occurs in: cilium [PMID 34169321]
   is causally upstream of or within protein-containing complex assembly [PMID 34169321]

3. activity of Drc1 [PMID 34169321]
   is causally upstream of or within sperm flagellum assembly [PMID 34169321]

4. activity of Drc1 [PMID 34169321]
   is causally upstream of or within single fertilization [PMID 34169321]

5. activity of Drc1 [PMID 34169321]
   is causally upstream of or within cilium organization [PMID 34169321]

6. activity of Drc1 [PMID 34169321]
   is causally upstream of or within axoneme assembly [PMID 34169321]

7. activity of Drc1 [PMID 34169321]
   is causally upstream of flagellated sperm motility [PMID 34169321]

8. activity of Drc1 [PMID 34169321]
   is causally upstream of step 9 (mucociliary clearance) [PMID 34169321]

9. mucociliary clearance
   occurs in: respiratory tract epithelium [PMID 34169321]

10. activity of Drc1 [PMID 34169321]
   is causally upstream of step 11 (mucociliary clearance) [PMID 34169321]

11. mucociliary clearance
   occurs in: respiratory tract epithelium [PMID 34169321]

Gene products: Drc1